Organism: Treponema pallidum (strain DSM 117211 / Nichols)

Sub-pathway: dimethylallyl diphosphate from (2E)-4-hydroxy-3-methylbutenyl diphosphate
Step 1 of 1: 4-hydroxy-3-methylbut-2-enyl diphosphate reductase, gene ispH (TP_0547), UniProt O83558, EC 1.17.7.4
  isopentenyl diphosphate + 2 oxidized [2Fe-2S]-[ferredoxin] + H2O = (2E)-4-hydroxy-3-methylbut-2-enyl diphosphate + 2 reduced [2Fe-2S]-[ferredoxin] + 2 H(+) [RHEA:24488]
  dimethylallyl diphosphate + 2 oxidized [2Fe-2S]-[ferredoxin] + H2O = (2E)-4-hydroxy-3-methylbut-2-enyl diphosphate + 2 reduced [2Fe-2S]-[ferredoxin] + 2 H(+) [RHEA:24825]
  Cofactors: [4Fe-4S] cluster
  Evidence for the pathway: by sequence model

Pathway: dimethylallyl diphosphate biosynthesis (isoprenoid biosynthesis) in Treponema pallidum (strain DSM 117211 / Nichols).
